MNXR171921: reaction in the MetaNetX namespace

Reaction: pravastatin lactone (MNXM1101971) + H2O (WATER) = H(+) (MNXM1) + pravastatin (MNXM680760)
Mass and charge balanced.

The same reaction in each source database:
- Rhea 63048: pravastatin lactone + H2O = pravastatin + H(+)
